Reaction: L-methionine (S)-S-oxide (MNXM1106045) [side 1] + H(+) (MNXM1) [side 1] + ADP (MNXM40333) [side 1] + phosphate (MNXM9) [side 1] = L-methionine (S)-S-oxide (MNXM1106045) [side 2] + ATP (MNXM3) [side 1] + H2O (WATER) [side 1]
Mass and charge balanced. Transport between compartments.

The same reaction in each source database:
- BiGG: ADP C10H12N5O10P2 [cytosol] + H+ [cytosol] + L-Methionine Sulfoxide [cytosol] + Phosphate [cytosol] = ATP C10H12N5O13P3 [cytosol] + H2O H2O [cytosol] + L-Methionine Sulfoxide [extracellular]
- BiGG: ADP C10H12N5O10P2 [cytosol] + H+ [cytosol] + L-Methionine Sulfoxide [cytosol] + Phosphate [cytosol] = ATP C10H12N5O13P3 [cytosol] + H2O H2O [cytosol] + L-Methionine Sulfoxide [periplasm]
- MetaCyc: L-methionine-(S)-S-oxide [outside] + H2O [inside] + ATP [inside] => L-methionine-(S)-S-oxide [inside] + phosphate [inside] + H+ [inside] + ADP [inside]
- ModelSEED: H2O [inside] + ATP [inside] + L-Methionine (S)-S-oxide [outside] = ADP [inside] + Phosphate [inside] + H+ [inside] + L-Methionine (S)-S-oxide [inside]

Names: L-Methionine S-oxide transport via ABC system; L-methionine S-oxide transport via ABC system (periplasm)

Source identifiers: BiGG METSOX1abc, BiGG METSOX1abcpp, MetaCyc RXN0-7186, ModelSEED rxn42109
MetaNetX MNXR189551
